Organism: Homo sapiens
Modification: phosphorylation

Substrates and sites (the sources may list a subunit or partner of the modifying enzyme):
SLC12A6: Ser96 [PhosphoSite, SIGNOR; PMID 24043619]; Thr991 [PhosphoSite, SIGNOR; PMID 24043619]; Thr1048 [PhosphoSite, SIGNOR; PMID 24043619]
WNK1: Ser382 [PhosphoSite, SIGNOR, Sparser; PMID 22032326]

Enzyme: WNK3
Protein name: Serine/threonine-protein kinase WNK3